Organism: Homo sapiens

Regulation collected from pathway and interaction resources:
1. STAT5A (Signal transducer and activator of transcription 5A) induces transcription of [this gene product] [ExTRI, NTNU.Curated; PMID 19494234, 20133611]
2. NR3C1 (Glucocorticoid receptor) induces transcription of [this gene product] [ExTRI, NTNU.Curated; PMID 20133611]
3. Binding partners, no direction known: ADAM33 [HuRI, IntAct; PMID 25416956, 32296183]; CCL4 [HuRI, IntAct; PMID 25416956, 31515488, 32296183]; KASH5 [HINT, HuRI, IntAct; PMID 25910212, 25416956, 32296183]; LTA [HINT, HuRI; PMID 25910212]; MS4A13 [HuRI, IntAct; PMID 32296183]; SLC30A3 [HINT, IntAct; PMID 25657003, 26728129]; TNFRSF12A [HuRI, IntAct; PMID 25416956, 31515488, 32296183]

Intercellular roles and location: intracellular, receptor, transmembrane

Target: SLC30A2
Identifier: Q9BRI3
Protein name: Proton-coupled zinc antiporter SLC30A2